Pathway: butanoate metabolism
Organism: Burkholderia orbicola (strain AU 1054)

Class: Lipid metabolism

Member: D-(-)-3-hydroxybutyrate oligomer hydrolase, gene Bcen_0357, UniProt Q1BYN6, EC 3.1.1.22
  (3R)-hydroxybutanoate dimer + H2O = 2 (R)-3-hydroxybutanoate + H(+) [RHEA:10172]
  Location: Secreted
  Evidence for the pathway: by sequence model
